# PPP4C
Organism: Homo sapiens
Identifier: P60510
Protein name: Serine/threonine-protein phosphatase 4 catalytic subunit

Regulation collected from pathway and interaction resources:
PPP4R3A (Serine/threonine-protein phosphatase 4 regulatory subunit 3A) activates PPP4C [BioGRID, HINT, IntAct, SIGNOR, SPIKE, SignaLink3; PMID 21423269, 16085932, 17353931, 18614045, 18715871, 26496610, 27880917, 33961781, 16530049, 19156129, 20876121, 21071413, 23331499]
Signalling regulators without a cited paper, each activates PPP4C: TNF [Wang]
Binding partners, no direction known: CCDC6 [HINT, HPRD, IntAct, SPIKE; PMID 17353931, 18715871, 19156129, 27880917, 33961781, 17145710]; DHX38 [HINT, HPRD; PMID 18715871, 27880917, 33961781]; IGBP1 [HINT, HPRD, HuRI, InnateDB, IntAct, Lit-BM-17; PMID 16769727, 18614045, 18715871, 19156129, 26496610, 27880917, 33961781, 9647778, 32296183, 16085932]; PPP2CB [HINT, IntAct, SPIKE; PMID 17353931, 26496610, 27880917, 33961781, 17145710]; PPP2R1A [HINT, HPRD, IntAct, SPIKE; PMID 17353931, 18715871, 19156129, 27880917, 28330616, 33961781, 17145710]; PPP2R5D [HINT, HPRD; PMID 18715871, 27880917, 33961781]; PPP4R1 [HINT, HPRD, IntAct, SPIKE; PMID 17353931, 18614045, 18715871, 26496610, 27880917, 33961781, 10026142, 16085932, 17145710]; PPP4R2 [HINT, HPRD, IntAct, SPIKE; PMID 10769191, 16085932, 17353931, 18614045, 18715871, 19156129, 26496610, 27880917, 28330616, 33961781, 12668731, 17145710]; PPP4R3B [HINT, HPRD, IntAct, SPIKE; PMID 17353931, 18614045, 18715871, 27880917, 33961781, 16085932]; PPP4R4 [HINT, HPRD, IntAct, SPIKE; PMID 18715871, 27880917, 33961781, 28514442, 14681455]; REL [HPRD, Lit-BM-17; PMID 9837938]; TIPRL [HINT, IntAct, SPIKE; PMID 16085932, 17353931, 17384681, 18614045, 27880917, 17145710]; TRAF6 [HPRD, Lit-BM-17; PMID 18634786]

Intercellular roles and location: intracellular
NetPath pathways: Tumor necrosis factor (TNF) alpha
SignaLink pathways: Receptor tyrosine kinase